Organism: Homo sapiens

Regulation collected from pathway and interaction resources:
1. AHCYL1 (S-adenosylhomocysteine hydrolase-like protein 1) inhibits [this gene product] [SIGNOR; PMID 19224921]
2. AHCYL2 (S-adenosylhomocysteine hydrolase-like protein 2) inhibits [this gene product] [SIGNOR; PMID 19224921]
3. CDK1 (Cyclin-dependent kinase 1) activates [this gene product] [SIGNOR; PMID 34048556]
4. CPSF1+CPSF2+CPSF3+CPSF4+FIP1L1 complex activates [this gene product] [SIGNOR; PMID 14749727]
5. FIP1L1 (Pre-mRNA 3'-end-processing factor FIP1) activates [this gene product] [SIGNOR; PMID 14749727]
6. Signalling regulators without a cited paper, each activates [this gene product]: CSTF1, CSTF2, CSTF3, PABPN1 [Wang]
7. Small molecules without a cited paper, each acts on [this gene product]: 36462 [CancerDrugsDB]
8. Phosphorylation at Ser537 by CDK1 [SIGNOR; PMID 34048556]
9. Phosphorylation at Ser545 by CDK1 [SIGNOR; PMID 34048556]
10. Phosphorylation at Ser558 by CDK1 [SIGNOR; PMID 34048556]
11. Binding partners, no direction known: CPSF1 [HINT, Wang; PMID 21102410, 7590244]; CPSF1+CPSF2+CPSF3+CPSF4 [SPIKE; PMID 8302877]; CPSF3 [HPRD, Wang; PMID 8302877]; REL [CancerCellMap, NetPath, SPIKE, Wang; PMID 14743216, 17145710]; SMAD2 [HPRD, SPIKE; PMID 15231748]; SNRPA [HPRD, SPIKE; PMID 10742179, 16189514]

Intercellular roles and location: intracellular, transmembrane
NetPath pathways: Tumor necrosis factor (TNF) alpha

Target: PAPOLA
Identifier: P51003
Protein name: Poly(A) polymerase alpha